Erythronolide B (cpd04039) in ModelSEED biochemistry

formula C21H38O7, charge 0, mass 402.0; SMILES CC[C@H]1OC(=O)[C@H](C)[C@@H](O)[C@H](C)[C@@H](O)[C@](C)(O)C[C@@H](C)C(=O)[C@H](C)[C@@H](O)[C@H]1C; InChIKey ZFBRGCCVTUPRFQ-HWRKYNCUSA-N

Synonyms: (3R,4S,5S,6R,7R,9R,11R,12S,13R,14R)-14-ethyl-4,6,7,12-tetrahydroxy-3,5,7,9,11,13-hexamethyloxacyclotetradecane-2,10-dione; 12-deoxyerythronolide A; Erythronolid B

KEGG C06635; MetaCyc CPD-13947; ChEBI 27977

Formed in:
- O2 + 6-Deoxyerythronolide B <=> Erythronolide B (rxn03582, EC 1.14.-.-)
- H+ + dTDP + 3-O-Mycarosylerythronolide B <=> dTDP-beta-L-mycarose + Erythronolide B (rxn03819, EC 2.4.1.-, 2.4.1.328)
- NADPH + O2 + H+ + 6-Deoxyerythronolide B => H2O + NADP + Erythronolide B (rxn23248, EC 1.14.13.-, 1.14.13.188)
- O2 + 2 H+ + 6-Deoxyerythronolide B + 2 Reduced-ferredoxins <=> H2O + Erythronolide B + 2 Oxidized-ferredoxins (rxn48550, EC 1.14.15.35)
- O2 + 2 H+ + 6-Deoxyerythronolide B + 2 reduced [2Fe-2S]-[ferredoxin] <=> H2O + Erythronolide B + 2 oxidized [2Fe-2S]-[ferredoxin] (rxn51143)